MNXR205756: reaction in the MetaNetX namespace

Reaction: N-acetyl-D-glucosamine + Glycoprotein-Phospho-D-Mannose = Glycoprotein-N-Acetyl-D-Glucosaminyl-Phospho-D-Mannose + H2O
Not balanced or not checked.

The same reaction in each source database:
- VMH HMR_9548: Water + Glycoprotein-N-Acetyl-D-Glucosaminyl-Phospho-D-Mannose => N-acetyl-D-glucosamine + Glycoprotein-Phospho-D-Mannose
